# PLAG1
Type: protein
Organism: Homo sapiens
Identifier: Q6DJT9
Protein name: Zinc finger protein PLAG1

Targets:
PLAG1 up-regulates Apoptosis (phenotype) (indirect). PMID 11888928
PLAG1 up-regulates Cell_death (phenotype) (indirect). PMID 11888928
PLAG1 increases the expression of ABCC6 by transcriptional regulation (indirect). PMID 18850323
PLAG1 increases the expression of IGF2 by transcriptional regulation (indirect). PMID 14695992